Pathway: L-proline biosynthesis
Organism: Jannaschia sp. (strain CCS1)

Class: Amino-acid biosynthesis

Sub-pathway: L-glutamate 5-semialdehyde from L-glutamate
Step 1 of 2: Glutamate 5-kinase, gene proB (Jann_2284), UniProt Q28Q11, EC 2.7.2.11
  L-glutamate + ATP = L-glutamyl 5-phosphate + ADP [RHEA:14877]
  Location: Cytoplasm
  Evidence for the pathway: by sequence model
Step 2 of 2: Gamma-glutamyl phosphate reductase, gene proA (Jann_2285), UniProt Q28Q10, EC 1.2.1.41
  L-glutamate 5-semialdehyde + phosphate + NADP(+) = L-glutamyl 5-phosphate + NADPH + H(+) [RHEA:19541]
  Location: Cytoplasm
  Function: Catalyzes the NADPH-dependent reduction of L-glutamate 5-phosphate into L-glutamate 5-semialdehyde and phosphate. The product spontaneously undergoes cyclization to form 1-pyrroline-5-carboxylate.
  Evidence for the pathway: by sequence model
